Wdr72 (MGI:MGI:3583957)
GO-CAM causal activity model. Organism: Mus musculus.

Annotated activities:
- Wdr72 acts causally upstream of or within extracellular matrix disassembly [PMID 26247047]
- Wdr72 has no recorded molecular function [GO_REF:0000015]
- Wdr72 acts causally upstream of or within protein localization to plasma membrane (input Slc24a4) [PMID 26247047]
- Wdr72 acts causally upstream of or within enamel mineralization [PMID 26247047]
Other statements:
- Wdr72 (located in endosome) [PMID 25008349]
- Wdr72 (located in nucleus (part of ameloblast)) [PMID 31336344]